Flutamide
organism not stated, Comparative Toxicogenomics Database, MeSH D005485

Interactions in context:
- Flutamide inhibits the reaction [ABCB11 results in increased transport of Taurocholic Acid] (PMID 17409513)
- AR protein mutant form results in decreased susceptibility to Flutamide (PMID 28757136)
- Flutamide binds to and results in decreased activity of AR protein (PMID 14764805, 16003321, 18559427)
- [Flutamide co-treated with procymidone co-treated with vinclozolin] inhibits the reaction [Metribolone results in increased activity of AR protein] (PMID 20132345)
- Flutamide inhibits the reaction [Metribolone results in increased activity of AR protein] (PMID 20132345)
- [GCSH mRNA co-treated with CYP3A4 protein] affects the susceptibility to Flutamide (PMID 19958826)

Effects on cell and tissue processes:
- Flutamide results in increased negative regulation of androgen receptor signaling pathway (PMID 19689407)
